# Transferred to 4.2.1.104
EC 4.3.99.1
Class: Lyases > Carbon-nitrogen lyases > Other carbon-nitrogen lyases

Comment:
Transferred entry: cyanate lyase. Now EC 4.2.1.104, cyanate hydratase

History:
EC 4.3.99.1 created 1972 as EC 3.5.5.3, transferred 1990 to EC 4.3.99.1, deleted 2001
